Glyceraldehyde3-phosphate (cpd00102) in ModelSEED biochemistry

formula C3H5O6P, charge -2, mass 169.0; SMILES O=C[C@H](O)COP(=O)([O-])[O-]; InChIKey LXJXRIRHZLFYRP-VKHMYHEASA-L

Synonyms: (2R)-2-hydroxy-3-(phosphooxy)-propanal; (2R)-2-Hydroxy-3-(phosphonooxy)-propanal; (2R)-2-hydroxy-3-(phosphonooxy)-propanal; (2R)-2-hydroxy-3-oxopropyl phosphate; 3-phosphoglyceraldehyde; D-Glyceraldehyde 3-phosphate; D-glyceraldehyde 3-phosphate; D-glyceraldehyde 3-phosphate dianion

KEGG C00118; MetaCyc GAP; ChEBI 59776; BiGG g3p

Formed in:
- NADP + Glycerol-3-phosphate <=> NADPH + H+ + Glyceraldehyde3-phosphate (rxn00613, EC 1.1.1.177)
- ATP + D-Glyceraldehyde <=> ADP + H+ + Glyceraldehyde3-phosphate (rxn00780, EC 2.7.1.28)
- 2-Dehydro-3-deoxy-D-galactonate 6-phosphate <=> Pyruvate + Glyceraldehyde3-phosphate (rxn00783, EC 4.1.2.21, 4.1.2.55)
- deoxyribose-5-phosphate <=> Acetaldehyde + Glyceraldehyde3-phosphate (rxn00784, EC 4.1.2.4)
- D-fructose-1,6-bisphosphate <=> Glycerone-phosphate + Glyceraldehyde3-phosphate (rxn00786, EC 4.1.2.13)
- D-Tagatose 1,6-biphosphate <=> Glycerone-phosphate + Glyceraldehyde3-phosphate (rxn00787, EC 4.1.2.40)
- Formaldehyde + D-Xylulose5-phosphate <=> Glyceraldehyde3-phosphate + Glycerone (rxn01048, EC 2.2.1.3)
- Phosphate + D-Xylulose5-phosphate => H2O + Glyceraldehyde3-phosphate + Acetylphosphate (rxn01187, EC 4.1.2.22, 4.1.2.9)
- Indoleglycerol phosphate <=> Glyceraldehyde3-phosphate + indol (rxn01682, EC 4.1.2.8, 4.2.1.20)
- 4-Methyl-5--2-hydroxyethyl-thiazole => Pyruvate + Glyceraldehyde3-phosphate (rxn01963)
- L-Serine + Indoleglycerol phosphate <=> H2O + L-Tryptophan + Glyceraldehyde3-phosphate (rxn01964, EC 4.2.1.20)
- 2-Keto-3-deoxy-6-phosphogluconate <=> Pyruvate + Glyceraldehyde3-phosphate (rxn03884, EC 4.1.2.-, 4.1.2.14)
- TPP + D-Xylulose5-phosphate <=> Glyceraldehyde3-phosphate + 2-(1,2-Dihydroxyethyl)-TPP (rxn04676, EC 2.2.1.1, 2.2.1.3)
- D-fructose-6-phosphate <=> Glyceraldehyde3-phosphate + Glycerone (rxn08429)
- L-Aspartate4-semialdehyde + 6-deoxy-5-ketomannitol 1-phosphate <=> Glyceraldehyde3-phosphate + 3,7-dideoxy-D-threo-hepto-2-amino-6-ulosonate (rxn10495)
- NADPH + H+ + 1,3-biphosphoglycerate <=> NADP + Phosphate + Glyceraldehyde3-phosphate (rxn11025)
- beta-D-Fructose 1,6-bisphosphate <=> Glycerone-phosphate + Glyceraldehyde3-phosphate (rxn15116, EC 4.1.2.13)
- Pyridoxal phosphate + L-Glutamate => L-Glutamine + Glyceraldehyde3-phosphate + D-Ribulose5-phosphate (rxn15678)
- DEOXY-RIBOSE-5P <=> Acetaldehyde + Glyceraldehyde3-phosphate (rxn19461, EC 4.1.2.4)
- 2-Oxopropanal + beta-D-Fructose 1,6-bisphosphate <=> Glyceraldehyde3-phosphate + 6-deoxy-5-ketofructose 1-phosphate (rxn20827, EC 2.2.1.-)
- beta-D-Fructose 6-phosphate <=> Glyceraldehyde3-phosphate + Glycerone (rxn26038, EC 4.1.2.-)
- D-Tagatose 1,6-biphosphate <=> 2 H+ + Glycerone-phosphate + Glyceraldehyde3-phosphate (rxn30063, EC 4.1.2.40)
- L-Serine + C'-(3-Indolyl)-glycerol 3-phosphate <=> H2O + L-Tryptophan + H+ + Glyceraldehyde3-phosphate (rxn30066, EC 4.2.1.20)
- C'-(3-Indolyl)-glycerol 3-phosphate <=> H+ + Glyceraldehyde3-phosphate + indol (rxn30067, EC 4.2.1.20)
- ribose-5-phosphate + L-Xylulose 5-phosphate <=> Glyceraldehyde3-phosphate + Sedoheptulose7-phosphate (rxn30570, EC 2.2.1.1)
- D-Erythrose4-phosphate + L-Xylulose 5-phosphate <=> Glyceraldehyde3-phosphate + beta-D-Fructose 6-phosphate (rxn30577, EC 2.2.1.1)
- Glyceraldehyde3-phosphate [inside] <=> Glyceraldehyde3-phosphate [outside] (rxn31167)
- Fructose-1,6-Phosphate <=> Glycerone-phosphate + Glyceraldehyde3-phosphate (rxn33841, EC 4.1.2.13)
- L-Xylulose 5-phosphate + Cytosolic Ribose 5 Phosphate <=> Glyceraldehyde3-phosphate + Sedoheptulose7-phosphate (rxn33865, EC 2.2.1.1)
- ATP + Glycerose <=> ADP + H+ + Glyceraldehyde3-phosphate (rxn33975, EC 2.7.1.28)
- Phosphate [inside] + Glyceraldehyde3-phosphate [outside] <=> Phosphate [outside] + Glyceraldehyde3-phosphate [inside] (rxn34083)
- D-fructose-1,6-bisphosphate + 2-Oxopropanal <=> Glyceraldehyde3-phosphate + 6-deoxy-5-ketofructose 1-phosphate (rxn39985, EC 2.2.1.11)
- Geranylgeranyl diphosphate + Indoleglycerol phosphate => PPi + Glyceraldehyde3-phosphate + 3-Geranylgeranylindole (rxn40172)
- ribose-5-phosphate + CPD-15709 <=> Glyceraldehyde3-phosphate + D-glycero-D-altro-octulose 8-phosphate (rxn41311, EC 2.2.1.-)
- D-Xylulose5-phosphate + Rifamycin S <=> H+ + Glyceraldehyde3-phosphate + rifamycin L (rxn58623)
Consumed in:
- Glyceraldehyde3-phosphate <=> Glycerone-phosphate (rxn00747, EC 5.3.1.1)
- H2O + NADP + Glyceraldehyde3-phosphate => NADPH + 2 H+ + 3-Phosphoglycerate (rxn00779, EC 1.2.1.9)
- NAD + Phosphate + Glyceraldehyde3-phosphate <=> NADH + H+ + 1,3-Bisphospho-D-glycerate (rxn00781, EC 1.2.1.12, 1.2.1.59)
- NADP + Phosphate + Glyceraldehyde3-phosphate <=> NADPH + H+ + 1,3-Bisphospho-D-glycerate (rxn00782, EC 1.2.1.13, 1.2.1.59)
- D-fructose-6-phosphate + Glyceraldehyde3-phosphate <=> D-Xylulose5-phosphate + D-Erythrose4-phosphate (rxn00785, EC 2.2.1.1)
- Glyceraldehyde3-phosphate + Sedoheptulose7-phosphate <=> ribose-5-phosphate + D-Xylulose5-phosphate (rxn01200, EC 2.2.1.1)
- Glyceraldehyde3-phosphate + Sedoheptulose7-phosphate <=> D-fructose-6-phosphate + D-Erythrose4-phosphate (rxn01333, EC 2.2.1.2)
- L-Arginine + Glyceraldehyde3-phosphate => Phosphate + H+ + L-N2-(2-Carboxyethyl)arginine (rxn03762, EC 2.5.1.66)
- Pyruvate + H+ + Glyceraldehyde3-phosphate <=> CO2 + 1-deoxy-D-xylulose5-phosphate (rxn03909, EC 2.2.1.7)
- L-Glutamine + Glyceraldehyde3-phosphate + D-Ribulose5-phosphate => 3 H2O + Phosphate + Pyridoxal phosphate + L-Glutamate + H+ (rxn05144)
- H2O + Glyceraldehyde3-phosphate + Oxidizedferredoxin <=> 3 H+ + 3-Phosphoglycerate + Reducedferredoxin (rxn07191, EC 1.2.7.5, 1.2.7.6)
- L-Glutamine + H+ + ribose-5-phosphate + Glyceraldehyde3-phosphate <=> Pyridoxal phosphate + unknown 2 (rxn10005)
- NAD + Phosphate + Glyceraldehyde3-phosphate <=> NADH + H+ + 1,3-biphosphoglycerate (rxn11090)
- H2O + Pyruvate + H+ + Glyceraldehyde3-phosphate => Phosphate + CO2 + 1-Deoxy-D-xylulose (rxn13147)
- Glyceraldehyde3-phosphate + Sedoheptulose7-phosphate <=> D-Xylulose5-phosphate + alpha-D-Ribose 5-phosphate (rxn15228, EC 2.2.1.1)
- Glyceraldehyde3-phosphate + beta-D-Fructose 6-phosphate <=> D-Xylulose5-phosphate + D-Erythrose4-phosphate (rxn15271, EC 2.2.1.1)
- H2O + Glyceraldehyde3-phosphate + 2 Oxidized-ferredoxins <=> 3 H+ + 3-Phosphoglycerate + 2 Reduced-ferredoxins (rxn17211, EC 1.2.7.6)
- Phosphate + Glyceraldehyde3-phosphate + NAD-P-OR-NOP <=> H+ + 1,3-Bisphospho-D-glycerate + NADH-P-OR-NOP (rxn19761, EC 1.2.1.59)
- Glyceraldehyde3-phosphate + Oxidized-ferredoxins <=> 3-Phosphoglycerate + Reduced-ferredoxins (rxn20705)
- L-Glutamine + ribose-5-phosphate + Glyceraldehyde3-phosphate => 3 H2O + Phosphate + Pyridoxal phosphate + L-Glutamate + H+ (rxn21635, EC 4.3.3.6)
- NH3 + ribose-5-phosphate + Glyceraldehyde3-phosphate => 4 H2O + Phosphate + Pyridoxal phosphate + H+ (rxn23024, EC 4.3.3.6)
- Glyceraldehyde3-phosphate => D-Ribulose5-phosphate (rxn23807)
- H2O + NAD + Glyceraldehyde3-phosphate => NADH + 2 H+ + 3-Phosphoglycerate (rxn23850, EC 1.2.1.3)
- Glyceraldehyde3-phosphate => Phosphate + enolaldehyde (rxn24594)
- Glyceraldehyde3-phosphate + Sedoheptulose7-phosphate <=> D-Erythrose4-phosphate + beta-D-Fructose 6-phosphate (rxn29919, EC 2.2.1.2)
- NADP + Phosphate + Glyceraldehyde3-phosphate <=> NADPH + 2 H+ + DPG (rxn30562, EC 1.2.1.13-)
- NADP + Glyceraldehyde3-phosphate => NADPH + 3-Phosphoglycerate (rxn30563, EC 1.2.1.9-)
- NAD + Phosphate + Glyceraldehyde3-phosphate <=> NADH + 2 H+ + DPG (rxn30676)
- NAD + Phosphate + 2 H+ + Glyceraldehyde3-phosphate <=> NADH + 1,3-diphosphateglycerate (rxn33210, EC 1.2.1.12)
- NADP + Phosphate + 2 H+ + Glyceraldehyde3-phosphate <=> NADPH + 1,3-diphosphateglycerate (rxn33477, EC 1.2.1.13, 1.2.1.59)
- NAD + Phosphate + Glyceraldehyde3-phosphate <=> NADH + H+ + 1,3 Bisphosphoglycerate (rxn33842, EC 1.2.1.12)
- NADP + Phosphate + Glyceraldehyde3-phosphate <=> NADPH + H+ + 1,3 Bisphosphoglycerate (rxn33876, EC 1.2.1.13)
- H2O + Glyceraldehyde3-phosphate + 2 Oxidizedferredoxin <=> 3 H+ + 3-Phosphoglycerate + 2 Reducedferredoxin (rxn39795)
- H2O + Glyceraldehyde3-phosphate + NAD-P-OR-NOP <=> 2 H+ + 3-Phosphoglycerate + NADH-P-OR-NOP (rxn40491, EC 1.2.1.90)
- H2O + Glyceraldehyde3-phosphate <=> Phosphate + D-Glyceraldehyde (rxn42840)
- 2 Glyceraldehyde3-phosphate => 2 H2O + Phosphate + 2-furaldehyde phosphate (rxn43971, EC 4.2.3.153)
- H2O + Glyceraldehyde3-phosphate + 2 oxidized [2Fe-2S]-[ferredoxin] <=> 3 H+ + 3-Phosphoglycerate + 2 reduced [2Fe-2S]-[ferredoxin] (rxn49599)
- Glyceraldehyde3-phosphate + apulose 4-phosphate <=> Glycerone-phosphate + D-Xylulose5-phosphate (rxn54202)
- Glyceraldehyde3-phosphate + 6-deoxy-6-sulfo-D-fructose <=> D-fructose-6-phosphate + (2S)-2-hydroxy-3-oxopropane 1-sulfonate (rxn56150)
- NAD + Glyceraldehyde3-phosphate + Arsenate <=> NADH + H+ + 1-arsono-3-phospho-D-glycerate (rxn56551)
- Glyceraldehyde3-phosphate + 6-deoxy-6-sulfo-D-fructose <=> beta-D-Fructose 6-phosphate + (2S)-2-hydroxy-3-oxopropane 1-sulfonate (rxn57220)
- Glyceraldehyde3-phosphate + 4-deoxy-4-sulfo-D-erythrulose <=> D-Xylulose5-phosphate + Sulfoacetaldehyde (rxn57639)
- Glyceraldehyde3-phosphate + 6-deoxy-6-sulfo-D-fructose <=> D-Xylulose5-phosphate + 4-deoxy-4-sulfo-D-erythrose (rxn60376)